2-[3-Carboxy-3-(methylammonio)propyl]-L-histidine (cpd02858) in ModelSEED biochemistry

formula C12H17R2N5O4, charge 0, mass 270.0; SMILES *NC(=O)[C@H](Cc1c[nH]c(CC[C@H]([NH2+]C)C(=O)[O-])n1)NC(*)=O

Synonyms: EF-2 2-[3-carboxy-3-(methylammonio)propyl]-L-histidine; Elongation factor 2 2-[3-carboxy-3-(methylammonio)propyl]-L-histidine; Peptide 2-[3-carboxy-3-(methylammonio)propyl]-L-histidine

KEGG C04692; BiGG cmaphis

Formed in:
- S-Adenosyl-L-methionine + 2-(3-Carboxy-3-aminopropyl)-L-histidine <=> S-Adenosyl-homocysteine + H+ + 2-[3-Carboxy-3-(methylammonio)propyl]-L-histidine (rxn03091, EC 2.1.1.98)
Consumed in:
- S-Adenosyl-L-methionine + 2-[3-Carboxy-3-(methylammonio)propyl]-L-histidine <=> S-Adenosyl-homocysteine + H+ + 2-[3-Carboxy-3-(dimethylammonio)propyl]-L-histidine (rxn12113, EC 2.1.1.98)